Organism: Bos taurus

Pathways
Phosphatidylethanolamine Biosynthesis PE(16:1(9Z)/20:4(5Z,8Z,11Z,14Z)) (SMP0082356); Phosphatidylethanolamine Biosynthesis PE(16:1(9Z)/20:4(8Z,11Z,14Z,17Z)) (SMP0082357); Phosphatidylethanolamine Biosynthesis PE(16:1(9Z)/20:5(5Z,8Z,11Z,14Z,17Z)) (SMP0082358); Phosphatidylethanolamine Biosynthesis PE(16:1(9Z)/22:0) (SMP0082359); Phosphatidylethanolamine Biosynthesis PE(16:1(9Z)/22:1(13Z)) (SMP0082360); Phosphatidylethanolamine Biosynthesis PE(16:1(9Z)/22:2(13Z,16Z)) (SMP0082361); Phosphatidylethanolamine Biosynthesis PE(16:1(9Z)/22:4(7Z,10Z,13Z,16Z)) (SMP0082362); Phosphatidylethanolamine Biosynthesis PE(16:1(9Z)/22:5(4Z,7Z,10Z,13Z,16Z)) (SMP0082363); Phosphatidylethanolamine Biosynthesis PE(16:1(9Z)/22:5(7Z,10Z,13Z,16Z,19Z)) (SMP0082364); Phosphatidylethanolamine Biosynthesis PE(16:1(9Z)/22:6(4Z,7Z,10Z,13Z,16Z,19Z)) (SMP0082365); Phosphatidylethanolamine Biosynthesis PE(16:1(9Z)/24:0) (SMP0082366); Phosphatidylethanolamine Biosynthesis PE(16:1(9Z)/24:1(15Z)) (SMP0082367); Phosphatidylethanolamine Biosynthesis PE(18:0/18:0) (SMP0082368); Phosphatidylethanolamine Biosynthesis PE(18:0/18:1(11Z)) (SMP0082369); Phosphatidylethanolamine Biosynthesis PE(18:0/18:1(9Z)) (SMP0082370); Phosphatidylethanolamine Biosynthesis PE(18:0/18:2(9Z,12Z)) (SMP0082371); Phosphatidylethanolamine Biosynthesis PE(18:0/18:3(6Z,9Z,12Z)) (SMP0082372); Phosphatidylethanolamine Biosynthesis PE(18:0/18:3(9Z,12Z,15Z)) (SMP0082373); Phosphatidylethanolamine Biosynthesis PE(18:0/18:4(6Z,9Z,12Z,15Z)) (SMP0082374); Phosphatidylethanolamine Biosynthesis PE(18:0/20:0) (SMP0082375); Phosphatidylethanolamine Biosynthesis PE(18:0/20:1(11Z)) (SMP0082376); Phosphatidylethanolamine Biosynthesis PE(18:0/20:2(11Z,14Z)) (SMP0082377); Phosphatidylethanolamine Biosynthesis PE(18:0/20:3(5Z,8Z,11Z)) (SMP0082378); Phosphatidylethanolamine Biosynthesis PE(18:0/20:3(8Z,11Z,14Z)) (SMP0082379); Phosphatidylethanolamine Biosynthesis PE(18:0/20:4(5Z,8Z,11Z,14Z)) (SMP0082380); Phosphatidylethanolamine Biosynthesis PE(18:0/20:4(8Z,11Z,14Z,17Z)) (SMP0082381); Phosphatidylethanolamine Biosynthesis PE(18:0/20:5(5Z,8Z,11Z,14Z,17Z)) (SMP0082382); Phosphatidylethanolamine Biosynthesis PE(18:0/22:0) (SMP0082383); Phosphatidylethanolamine Biosynthesis PE(18:0/22:1(13Z)) (SMP0082384); Phosphatidylethanolamine Biosynthesis PE(18:0/22:2(13Z,16Z)) (SMP0082385); Phosphatidylethanolamine Biosynthesis PE(18:0/22:4(7Z,10Z,13Z,16Z)) (SMP0082386); Phosphatidylethanolamine Biosynthesis PE(18:0/22:5(4Z,7Z,10Z,13Z,16Z)) (SMP0082387); Phosphatidylethanolamine Biosynthesis PE(18:0/22:5(7Z,10Z,13Z,16Z,19Z)) (SMP0082388); Phosphatidylethanolamine Biosynthesis PE(18:0/22:6(4Z,7Z,10Z,13Z,16Z,19Z)) (SMP0082389); Phosphatidylethanolamine Biosynthesis PE(18:0/24:0) (SMP0082390); Phosphatidylethanolamine Biosynthesis PE(18:0/24:1(15Z)) (SMP0082391); Phosphatidylethanolamine Biosynthesis PE(18:1(11Z)/18:1(11Z)) (SMP0082392); Phosphatidylethanolamine Biosynthesis PE(18:1(11Z)/18:1(9Z)) (SMP0082393); Phosphatidylethanolamine Biosynthesis PE(18:1(11Z)/18:2(9Z,12Z)) (SMP0082394); Phosphatidylethanolamine Biosynthesis PE(18:1(11Z)/18:3(6Z,9Z,12Z)) (SMP0082395); Phosphatidylethanolamine Biosynthesis PE(18:1(11Z)/18:3(9Z,12Z,15Z)) (SMP0082396); Phosphatidylethanolamine Biosynthesis PE(18:1(11Z)/18:4(6Z,9Z,12Z,15Z)) (SMP0082397); Phosphatidylethanolamine Biosynthesis PE(18:1(11Z)/20:0) (SMP0082398); Phosphatidylethanolamine Biosynthesis PE(18:1(11Z)/20:1(11Z)) (SMP0082399); Phosphatidylethanolamine Biosynthesis PE(18:1(11Z)/20:2(11Z,14Z)) (SMP0082400); Phosphatidylethanolamine Biosynthesis PE(18:1(11Z)/20:3(5Z,8Z,11Z)) (SMP0082401); Phosphatidylethanolamine Biosynthesis PE(18:1(11Z)/20:3(8Z,11Z,14Z)) (SMP0082402); Phosphatidylethanolamine Biosynthesis PE(18:1(11Z)/20:4(5Z,8Z,11Z,14Z)) (SMP0082403); Phosphatidylethanolamine Biosynthesis PE(18:1(11Z)/20:4(8Z,11Z,14Z,17Z)) (SMP0082404); Phosphatidylethanolamine Biosynthesis PE(18:1(11Z)/20:5(5Z,8Z,11Z,14Z,17Z)) (SMP0082405); Phosphatidylethanolamine Biosynthesis PE(18:1(11Z)/22:0) (SMP0082406); Phosphatidylethanolamine Biosynthesis PE(18:1(11Z)/22:1(13Z)) (SMP0082408); Phosphatidylethanolamine Biosynthesis PE(18:1(11Z)/22:2(13Z,16Z)) (SMP0082409); Phosphatidylethanolamine Biosynthesis PE(18:1(11Z)/22:4(7Z,10Z,13Z,16Z)) (SMP0082410); Phosphatidylethanolamine Biosynthesis PE(18:1(11Z)/22:5(4Z,7Z,10Z,13Z,16Z)) (SMP0082411); Phosphatidylethanolamine Biosynthesis PE(18:1(11Z)/22:5(7Z,10Z,13Z,16Z,19Z)) (SMP0082412); Phosphatidylethanolamine Biosynthesis PE(18:1(11Z)/22:6(4Z,7Z,10Z,13Z,16Z,19Z)) (SMP0082413); Phosphatidylethanolamine Biosynthesis PE(18:1(11Z)/24:0) (SMP0082414); Phosphatidylethanolamine Biosynthesis PE(18:1(11Z)/24:1(15Z)) (SMP0082415); Phosphatidylethanolamine Biosynthesis PE(18:1(9Z)/18:1(9Z)) (SMP0082416); Phosphatidylethanolamine Biosynthesis PE(18:1(9Z)/18:2(9Z,12Z)) (SMP0082417); Phosphatidylethanolamine Biosynthesis PE(18:1(9Z)/18:3(6Z,9Z,12Z)) (SMP0082418); Phosphatidylethanolamine Biosynthesis PE(18:1(9Z)/18:3(9Z,12Z,15Z)) (SMP0082419); Phosphatidylethanolamine Biosynthesis PE(18:1(9Z)/18:4(6Z,9Z,12Z,15Z)) (SMP0082420); Phosphatidylethanolamine Biosynthesis PE(18:1(9Z)/20:0) (SMP0082421); Phosphatidylethanolamine Biosynthesis PE(18:1(9Z)/20:1(11Z)) (SMP0082422); Phosphatidylethanolamine Biosynthesis PE(18:1(9Z)/20:2(11Z,14Z)) (SMP0082423); Phosphatidylethanolamine Biosynthesis PE(18:1(9Z)/20:3(5Z,8Z,11Z)) (SMP0082424); Phosphatidylethanolamine Biosynthesis PE(18:1(9Z)/20:3(8Z,11Z,14Z)) (SMP0082425); Phosphatidylethanolamine Biosynthesis PE(18:1(9Z)/20:4(5Z,8Z,11Z,14Z)) (SMP0082426); Phosphatidylethanolamine Biosynthesis PE(18:1(9Z)/20:4(8Z,11Z,14Z,17Z)) (SMP0082427); Phosphatidylethanolamine Biosynthesis PE(18:1(9Z)/20:5(5Z,8Z,11Z,14Z,17Z)) (SMP0082428); Phosphatidylethanolamine Biosynthesis PE(18:1(9Z)/22:0) (SMP0082429); Phosphatidylethanolamine Biosynthesis PE(18:1(9Z)/22:1(13Z)) (SMP0082430); Phosphatidylethanolamine Biosynthesis PE(18:1(9Z)/22:2(13Z,16Z)) (SMP0082431); Phosphatidylethanolamine Biosynthesis PE(18:1(9Z)/22:4(7Z,10Z,13Z,16Z)) (SMP0082432); Phosphatidylethanolamine Biosynthesis PE(18:1(9Z)/22:5(4Z,7Z,10Z,13Z,16Z)) (SMP0082433); Phosphatidylethanolamine Biosynthesis PE(18:1(9Z)/22:5(7Z,10Z,13Z,16Z,19Z)) (SMP0082434); Phosphatidylethanolamine Biosynthesis PE(18:1(9Z)/22:6(4Z,7Z,10Z,13Z,16Z,19Z)) (SMP0082435); Phosphatidylethanolamine Biosynthesis PE(18:1(9Z)/24:0) (SMP0082437); Phosphatidylethanolamine Biosynthesis PE(18:1(9Z)/24:1(15Z)) (SMP0082438); Phosphatidylethanolamine Biosynthesis PE(18:2(9Z,12Z)/18:2(9Z,12Z)) (SMP0082439); Phosphatidylethanolamine Biosynthesis PE(18:2(9Z,12Z)/18:3(6Z,9Z,12Z)) (SMP0082440); Phosphatidylethanolamine Biosynthesis PE(18:2(9Z,12Z)/18:3(9Z,12Z,15Z)) (SMP0082441); Phosphatidylethanolamine Biosynthesis PE(18:2(9Z,12Z)/18:4(6Z,9Z,12Z,15Z)) (SMP0082442); Phosphatidylethanolamine Biosynthesis PE(18:2(9Z,12Z)/20:0) (SMP0082443); Phosphatidylethanolamine Biosynthesis PE(18:2(9Z,12Z)/20:1(11Z)) (SMP0082444); Phosphatidylethanolamine Biosynthesis PE(18:2(9Z,12Z)/20:2(11Z,14Z)) (SMP0082445); Phosphatidylethanolamine Biosynthesis PE(18:2(9Z,12Z)/20:3(5Z,8Z,11Z)) (SMP0082446); Phosphatidylethanolamine Biosynthesis PE(18:2(9Z,12Z)/20:3(8Z,11Z,14Z)) (SMP0082447); Phosphatidylethanolamine Biosynthesis PE(18:2(9Z,12Z)/20:4(5Z,8Z,11Z,14Z)) (SMP0082448); Phosphatidylethanolamine Biosynthesis PE(18:2(9Z,12Z)/20:4(8Z,11Z,14Z,17Z)) (SMP0082449); Phosphatidylethanolamine Biosynthesis PE(18:2(9Z,12Z)/20:5(5Z,8Z,11Z,14Z,17Z)) (SMP0082450); Phosphatidylethanolamine Biosynthesis PE(18:2(9Z,12Z)/22:0) (SMP0082451); Phosphatidylethanolamine Biosynthesis PE(18:2(9Z,12Z)/22:1(13Z)) (SMP0082452); Phosphatidylethanolamine Biosynthesis PE(18:2(9Z,12Z)/22:2(13Z,16Z)) (SMP0082453); Phosphatidylethanolamine Biosynthesis PE(18:2(9Z,12Z)/22:4(7Z,10Z,13Z,16Z)) (SMP0082454); Phosphatidylethanolamine Biosynthesis PE(18:2(9Z,12Z)/22:5(4Z,7Z,10Z,13Z,16Z)) (SMP0082455); Phosphatidylethanolamine Biosynthesis PE(18:2(9Z,12Z)/22:5(7Z,10Z,13Z,16Z,19Z)) (SMP0082456); Phosphatidylethanolamine Biosynthesis PE(18:2(9Z,12Z)/22:6(4Z,7Z,10Z,13Z,16Z,19Z)) (SMP0082457); Phosphatidylethanolamine Biosynthesis PE(18:2(9Z,12Z)/24:0) (SMP0082458); Phosphatidylethanolamine Biosynthesis PE(18:2(9Z,12Z)/24:1(15Z)) (SMP0082459); Phosphatidylethanolamine Biosynthesis PE(18:3(6Z,9Z,12Z)/18:3(6Z,9Z,12Z)) (SMP0082460); Phosphatidylethanolamine Biosynthesis PE(18:3(6Z,9Z,12Z)/18:3(9Z,12Z,15Z)) (SMP0082461); Phosphatidylethanolamine Biosynthesis PE(18:3(6Z,9Z,12Z)/18:4(6Z,9Z,12Z,15Z)) (SMP0082462); Phosphatidylethanolamine Biosynthesis PE(18:3(6Z,9Z,12Z)/20:0) (SMP0082463); Phosphatidylethanolamine Biosynthesis PE(18:3(6Z,9Z,12Z)/20:1(11Z)) (SMP0082464); Phosphatidylethanolamine Biosynthesis PE(18:3(6Z,9Z,12Z)/20:2(11Z,14Z)) (SMP0082465); Phosphatidylethanolamine Biosynthesis PE(18:3(6Z,9Z,12Z)/20:3(5Z,8Z,11Z)) (SMP0082466); Phosphatidylethanolamine Biosynthesis PE(18:3(6Z,9Z,12Z)/20:3(8Z,11Z,14Z)) (SMP0082468); Phosphatidylethanolamine Biosynthesis PE(18:3(6Z,9Z,12Z)/20:4(5Z,8Z,11Z,14Z)) (SMP0082469); Phosphatidylethanolamine Biosynthesis PE(18:3(6Z,9Z,12Z)/20:4(8Z,11Z,14Z,17Z)) (SMP0082470); Phosphatidylethanolamine Biosynthesis PE(18:3(6Z,9Z,12Z)/20:5(5Z,8Z,11Z,14Z,17Z)) (SMP0082471); Phosphatidylethanolamine Biosynthesis PE(18:3(6Z,9Z,12Z)/22:0) (SMP0082472); Phosphatidylethanolamine Biosynthesis PE(18:3(6Z,9Z,12Z)/22:1(13Z)) (SMP0082473); Phosphatidylethanolamine Biosynthesis PE(18:3(6Z,9Z,12Z)/22:2(13Z,16Z)) (SMP0082474); Phosphatidylethanolamine Biosynthesis PE(18:3(6Z,9Z,12Z)/22:4(7Z,10Z,13Z,16Z)) (SMP0082475); Phosphatidylethanolamine Biosynthesis PE(18:3(6Z,9Z,12Z)/22:5(4Z,7Z,10Z,13Z,16Z)) (SMP0082476); Phosphatidylethanolamine Biosynthesis PE(18:3(6Z,9Z,12Z)/22:5(7Z,10Z,13Z,16Z,19Z)) (SMP0082477); Phosphatidylethanolamine Biosynthesis PE(18:3(6Z,9Z,12Z)/22:6(4Z,7Z,10Z,13Z,16Z,19Z)) (SMP0082478); Phosphatidylethanolamine Biosynthesis PE(18:3(6Z,9Z,12Z)/24:0) (SMP0082479); Phosphatidylethanolamine Biosynthesis PE(18:3(6Z,9Z,12Z)/24:1(15Z)) (SMP0082480); Phosphatidylethanolamine Biosynthesis PE(18:3(9Z,12Z,15Z)/18:3(9Z,12Z,15Z)) (SMP0082481); Phosphatidylethanolamine Biosynthesis PE(18:3(9Z,12Z,15Z)/18:4(6Z,9Z,12Z,15Z)) (SMP0082482); Phosphatidylethanolamine Biosynthesis PE(18:3(9Z,12Z,15Z)/20:0) (SMP0082483); Phosphatidylethanolamine Biosynthesis PE(18:3(9Z,12Z,15Z)/20:1(11Z)) (SMP0082484); Phosphatidylethanolamine Biosynthesis PE(18:3(9Z,12Z,15Z)/20:2(11Z,14Z)) (SMP0082485); Phosphatidylethanolamine Biosynthesis PE(18:3(9Z,12Z,15Z)/20:3(5Z,8Z,11Z)) (SMP0082486); Phosphatidylethanolamine Biosynthesis PE(18:3(9Z,12Z,15Z)/20:3(8Z,11Z,14Z)) (SMP0082487); Phosphatidylethanolamine Biosynthesis PE(18:3(9Z,12Z,15Z)/20:4(5Z,8Z,11Z,14Z)) (SMP0082488); Phosphatidylethanolamine Biosynthesis PE(18:3(9Z,12Z,15Z)/20:4(8Z,11Z,14Z,17Z)) (SMP0082489); Phosphatidylethanolamine Biosynthesis PE(18:3(9Z,12Z,15Z)/20:5(5Z,8Z,11Z,14Z,17Z)) (SMP0082490); Phosphatidylethanolamine Biosynthesis PE(18:3(9Z,12Z,15Z)/22:0) (SMP0082491); Phosphatidylethanolamine Biosynthesis PE(18:3(9Z,12Z,15Z)/22:1(13Z)) (SMP0082492); Phosphatidylethanolamine Biosynthesis PE(18:3(9Z,12Z,15Z)/22:2(13Z,16Z)) (SMP0082493); Phosphatidylethanolamine Biosynthesis PE(18:3(9Z,12Z,15Z)/22:4(7Z,10Z,13Z,16Z)) (SMP0082494); Phosphatidylethanolamine Biosynthesis PE(18:3(9Z,12Z,15Z)/22:5(4Z,7Z,10Z,13Z,16Z)) (SMP0082495); Phosphatidylethanolamine Biosynthesis PE(18:3(9Z,12Z,15Z)/22:5(7Z,10Z,13Z,16Z,19Z)) (SMP0082496); Phosphatidylethanolamine Biosynthesis PE(18:3(9Z,12Z,15Z)/22:6(4Z,7Z,10Z,13Z,16Z,19Z)) (SMP0082497); Phosphatidylethanolamine Biosynthesis PE(18:3(9Z,12Z,15Z)/24:0) (SMP0082498); Phosphatidylethanolamine Biosynthesis PE(18:3(9Z,12Z,15Z)/24:1(15Z)) (SMP0082499); Phosphatidylethanolamine Biosynthesis PE(18:4(6Z,9Z,12Z,15Z)/18:4(6Z,9Z,12Z,15Z)) (SMP0082500); Phosphatidylethanolamine Biosynthesis PE(18:4(6Z,9Z,12Z,15Z)/20:0) (SMP0082501); Phosphatidylethanolamine Biosynthesis PE(18:4(6Z,9Z,12Z,15Z)/20:1(11Z)) (SMP0082502); Phosphatidylethanolamine Biosynthesis PE(18:4(6Z,9Z,12Z,15Z)/20:2(11Z,14Z)) (SMP0082503); Phosphatidylethanolamine Biosynthesis PE(18:4(6Z,9Z,12Z,15Z)/20:3(5Z,8Z,11Z)) (SMP0082504); Phosphatidylethanolamine Biosynthesis PE(18:4(6Z,9Z,12Z,15Z)/20:3(8Z,11Z,14Z)) (SMP0082505); Phosphatidylethanolamine Biosynthesis PE(18:4(6Z,9Z,12Z,15Z)/20:4(5Z,8Z,11Z,14Z)) (SMP0082507); Phosphatidylethanolamine Biosynthesis PE(18:4(6Z,9Z,12Z,15Z)/20:4(8Z,11Z,14Z,17Z)) (SMP0082508); Phosphatidylethanolamine Biosynthesis PE(18:4(6Z,9Z,12Z,15Z)/20:5(5Z,8Z,11Z,14Z,17Z)) (SMP0082509); Phosphatidylethanolamine Biosynthesis PE(18:4(6Z,9Z,12Z,15Z)/22:0) (SMP0082510); Phosphatidylethanolamine Biosynthesis PE(18:4(6Z,9Z,12Z,15Z)/22:1(13Z)) (SMP0082511); Phosphatidylethanolamine Biosynthesis PE(18:4(6Z,9Z,12Z,15Z)/22:2(13Z,16Z)) (SMP0082512); Phosphatidylethanolamine Biosynthesis PE(18:4(6Z,9Z,12Z,15Z)/22:4(7Z,10Z,13Z,16Z)) (SMP0082513); Phosphatidylethanolamine Biosynthesis PE(18:4(6Z,9Z,12Z,15Z)/22:5(4Z,7Z,10Z,13Z,16Z)) (SMP0082514); Phosphatidylethanolamine Biosynthesis PE(18:4(6Z,9Z,12Z,15Z)/22:5(7Z,10Z,13Z,16Z,19Z)) (SMP0082515); Phosphatidylethanolamine Biosynthesis PE(18:4(6Z,9Z,12Z,15Z)/22:6(4Z,7Z,10Z,13Z,16Z,19Z)) (SMP0082516); Phosphatidylethanolamine Biosynthesis PE(18:4(6Z,9Z,12Z,15Z)/24:0) (SMP0082517); Phosphatidylethanolamine Biosynthesis PE(18:4(6Z,9Z,12Z,15Z)/24:1(15Z)) (SMP0082518); Phosphatidylethanolamine Biosynthesis PE(20:0/20:0) (SMP0082520); Phosphatidylethanolamine Biosynthesis PE(20:0/20:1(11Z)) (SMP0082521); Phosphatidylethanolamine Biosynthesis PE(20:0/20:2(11Z,14Z)) (SMP0082522); Phosphatidylethanolamine Biosynthesis PE(20:0/20:3(5Z,8Z,11Z)) (SMP0082523); Phosphatidylethanolamine Biosynthesis PE(20:0/20:3(8Z,11Z,14Z)) (SMP0082524); Phosphatidylethanolamine Biosynthesis PE(20:0/20:4(5Z,8Z,11Z,14Z)) (SMP0082525); Phosphatidylethanolamine Biosynthesis PE(20:0/20:4(8Z,11Z,14Z,17Z)) (SMP0082526); Phosphatidylethanolamine Biosynthesis PE(20:0/20:5(5Z,8Z,11Z,14Z,17Z)) (SMP0082527); Phosphatidylethanolamine Biosynthesis PE(20:0/22:0) (SMP0082528); Phosphatidylethanolamine Biosynthesis PE(20:0/22:1(13Z)) (SMP0082529); Phosphatidylethanolamine Biosynthesis PE(20:0/22:2(13Z,16Z)) (SMP0082530); Phosphatidylethanolamine Biosynthesis PE(20:0/22:4(7Z,10Z,13Z,16Z)) (SMP0082531); Phosphatidylethanolamine Biosynthesis PE(20:0/22:5(4Z,7Z,10Z,13Z,16Z)) (SMP0082532); Phosphatidylethanolamine Biosynthesis PE(20:0/22:5(7Z,10Z,13Z,16Z,19Z)) (SMP0082533); Phosphatidylethanolamine Biosynthesis PE(20:0/22:6(4Z,7Z,10Z,13Z,16Z,19Z)) (SMP0082534); Phosphatidylethanolamine Biosynthesis PE(20:0/24:0) (SMP0082535); Phosphatidylethanolamine Biosynthesis PE(20:0/24:1(15Z)) (SMP0082536); Phosphatidylethanolamine Biosynthesis PE(20:1(11Z)/20:1(11Z)) (SMP0082537); Phosphatidylethanolamine Biosynthesis PE(20:1(11Z)/20:2(11Z,14Z)) (SMP0082538); Phosphatidylethanolamine Biosynthesis PE(20:1(11Z)/20:3(5Z,8Z,11Z)) (SMP0082539); Phosphatidylethanolamine Biosynthesis PE(20:1(11Z)/20:3(8Z,11Z,14Z)) (SMP0082540); Phosphatidylethanolamine Biosynthesis PE(20:1(11Z)/20:4(5Z,8Z,11Z,14Z)) (SMP0082541); Phosphatidylethanolamine Biosynthesis PE(20:1(11Z)/20:4(8Z,11Z,14Z,17Z)) (SMP0082542); Phosphatidylethanolamine Biosynthesis PE(20:1(11Z)/20:5(5Z,8Z,11Z,14Z,17Z)) (SMP0082543); Phosphatidylethanolamine Biosynthesis PE(20:1(11Z)/22:0) (SMP0082544); Phosphatidylethanolamine Biosynthesis PE(20:1(11Z)/22:1(13Z)) (SMP0082545); Phosphatidylethanolamine Biosynthesis PE(20:1(11Z)/22:2(13Z,16Z)) (SMP0082546); Phosphatidylethanolamine Biosynthesis PE(20:1(11Z)/22:4(7Z,10Z,13Z,16Z)) (SMP0082547); Phosphatidylethanolamine Biosynthesis PE(20:1(11Z)/22:5(4Z,7Z,10Z,13Z,16Z)) (SMP0082548); Phosphatidylethanolamine Biosynthesis PE(20:1(11Z)/22:5(7Z,10Z,13Z,16Z,19Z)) (SMP0082549); Phosphatidylethanolamine Biosynthesis PE(20:1(11Z)/22:6(4Z,7Z,10Z,13Z,16Z,19Z)) (SMP0082550); Phosphatidylethanolamine Biosynthesis PE(20:1(11Z)/24:0) (SMP0082551); Phosphatidylethanolamine Biosynthesis PE(20:1(11Z)/24:1(15Z)) (SMP0082552); Phosphatidylethanolamine Biosynthesis PE(20:2(11Z,14Z)/20:2(11Z,14Z)) (SMP0082553); Phosphatidylethanolamine Biosynthesis PE(20:2(11Z,14Z)/20:3(5Z,8Z,11Z)) (SMP0082554); Phosphatidylethanolamine Biosynthesis PE(20:2(11Z,14Z)/20:3(8Z,11Z,14Z)) (SMP0082555); Phosphatidylethanolamine Biosynthesis PE(20:2(11Z,14Z)/20:4(5Z,8Z,11Z,14Z)) (SMP0082556); Phosphatidylethanolamine Biosynthesis PE(20:2(11Z,14Z)/20:4(8Z,11Z,14Z,17Z)) (SMP0082557); Phosphatidylethanolamine Biosynthesis PE(20:2(11Z,14Z)/20:5(5Z,8Z,11Z,14Z,17Z)) (SMP0082558); Phosphatidylethanolamine Biosynthesis PE(20:2(11Z,14Z)/22:0) (SMP0082559); Phosphatidylethanolamine Biosynthesis PE(20:2(11Z,14Z)/22:1(13Z)) (SMP0082561); Phosphatidylethanolamine Biosynthesis PE(20:2(11Z,14Z)/22:2(13Z,16Z)) (SMP0082562); Phosphatidylethanolamine Biosynthesis PE(20:2(11Z,14Z)/22:4(7Z,10Z,13Z,16Z)) (SMP0082563); Phosphatidylethanolamine Biosynthesis PE(20:2(11Z,14Z)/22:5(4Z,7Z,10Z,13Z,16Z)) (SMP0082564); Phosphatidylethanolamine Biosynthesis PE(20:2(11Z,14Z)/22:5(7Z,10Z,13Z,16Z,19Z)) (SMP0082565); Phosphatidylethanolamine Biosynthesis PE(20:2(11Z,14Z)/22:6(4Z,7Z,10Z,13Z,16Z,19Z)) (SMP0082566); Phosphatidylethanolamine Biosynthesis PE(20:2(11Z,14Z)/24:0) (SMP0082567); Phosphatidylethanolamine Biosynthesis PE(20:2(11Z,14Z)/24:1(15Z)) (SMP0082568); Phosphatidylethanolamine Biosynthesis PE(20:3(5Z,8Z,11Z)/20:3(5Z,8Z,11Z)) (SMP0082569); Phosphatidylethanolamine Biosynthesis PE(20:3(5Z,8Z,11Z)/20:3(8Z,11Z,14Z)) (SMP0082570); Phosphatidylethanolamine Biosynthesis PE(20:3(5Z,8Z,11Z)/20:4(5Z,8Z,11Z,14Z)) (SMP0082571); Phosphatidylethanolamine Biosynthesis PE(20:3(5Z,8Z,11Z)/20:4(8Z,11Z,14Z,17Z)) (SMP0082572); Phosphatidylethanolamine Biosynthesis PE(20:3(5Z,8Z,11Z)/20:5(5Z,8Z,11Z,14Z,17Z)) (SMP0082573); Phosphatidylethanolamine Biosynthesis PE(20:3(5Z,8Z,11Z)/22:0) (SMP0082574); Phosphatidylethanolamine Biosynthesis PE(20:3(5Z,8Z,11Z)/22:1(13Z)) (SMP0082575); Phosphatidylethanolamine Biosynthesis PE(20:3(5Z,8Z,11Z)/22:2(13Z,16Z)) (SMP0082576); Phosphatidylethanolamine Biosynthesis PE(20:3(5Z,8Z,11Z)/22:4(7Z,10Z,13Z,16Z)) (SMP0082577); Phosphatidylethanolamine Biosynthesis PE(20:3(5Z,8Z,11Z)/22:5(4Z,7Z,10Z,13Z,16Z)) (SMP0082578); Phosphatidylethanolamine Biosynthesis PE(20:3(5Z,8Z,11Z)/22:5(7Z,10Z,13Z,16Z,19Z)) (SMP0082579); Phosphatidylethanolamine Biosynthesis PE(20:3(5Z,8Z,11Z)/22:6(4Z,7Z,10Z,13Z,16Z,19Z)) (SMP0082580); Phosphatidylethanolamine Biosynthesis PE(20:3(5Z,8Z,11Z)/24:0) (SMP0082581); Phosphatidylethanolamine Biosynthesis PE(20:3(5Z,8Z,11Z)/24:1(15Z)) (SMP0082582); Phosphatidylethanolamine Biosynthesis PE(20:3(8Z,11Z,14Z)/20:3(8Z,11Z,14Z)) (SMP0082583); Phosphatidylethanolamine Biosynthesis PE(20:3(8Z,11Z,14Z)/20:4(5Z,8Z,11Z,14Z)) (SMP0082584); Phosphatidylethanolamine Biosynthesis PE(20:3(8Z,11Z,14Z)/20:4(8Z,11Z,14Z,17Z)) (SMP0082585); Phosphatidylethanolamine Biosynthesis PE(20:3(8Z,11Z,14Z)/20:5(5Z,8Z,11Z,14Z,17Z)) (SMP0082586); Phosphatidylethanolamine Biosynthesis PE(20:3(8Z,11Z,14Z)/22:0) (SMP0082587); Phosphatidylethanolamine Biosynthesis PE(20:3(8Z,11Z,14Z)/22:1(13Z)) (SMP0082588); Phosphatidylethanolamine Biosynthesis PE(20:3(8Z,11Z,14Z)/22:2(13Z,16Z)) (SMP0082589); Phosphatidylethanolamine Biosynthesis PE(20:3(8Z,11Z,14Z)/22:4(7Z,10Z,13Z,16Z)) (SMP0082590); Phosphatidylethanolamine Biosynthesis PE(20:3(8Z,11Z,14Z)/22:5(4Z,7Z,10Z,13Z,16Z)) (SMP0082591); Phosphatidylethanolamine Biosynthesis PE(20:3(8Z,11Z,14Z)/22:5(7Z,10Z,13Z,16Z,19Z)) (SMP0082592); Phosphatidylethanolamine Biosynthesis PE(20:3(8Z,11Z,14Z)/22:6(4Z,7Z,10Z,13Z,16Z,19Z)) (SMP0082593); Phosphatidylethanolamine Biosynthesis PE(20:3(8Z,11Z,14Z)/24:0) (SMP0082594); Phosphatidylethanolamine Biosynthesis PE(20:3(8Z,11Z,14Z)/24:1(15Z)) (SMP0082595); Phosphatidylethanolamine Biosynthesis PE(20:4(5Z,8Z,11Z,14Z)/20:4(5Z,8Z,11Z,14Z)) (SMP0082596); Phosphatidylethanolamine Biosynthesis PE(20:4(5Z,8Z,11Z,14Z)/20:4(8Z,11Z,14Z,17Z)) (SMP0082597); Phosphatidylethanolamine Biosynthesis PE(20:4(5Z,8Z,11Z,14Z)/20:5(5Z,8Z,11Z,14Z,17Z)) (SMP0082598); Phosphatidylethanolamine Biosynthesis PE(20:4(5Z,8Z,11Z,14Z)/22:0) (SMP0082599); Phosphatidylethanolamine Biosynthesis PE(20:4(5Z,8Z,11Z,14Z)/22:1(13Z)) (SMP0082600); Phosphatidylethanolamine Biosynthesis PE(20:4(5Z,8Z,11Z,14Z)/22:2(13Z,16Z)) (SMP0082601); Phosphatidylethanolamine Biosynthesis PE(20:4(5Z,8Z,11Z,14Z)/22:4(7Z,10Z,13Z,16Z)) (SMP0082602); Phosphatidylethanolamine Biosynthesis PE(20:4(5Z,8Z,11Z,14Z)/22:5(4Z,7Z,10Z,13Z,16Z)) (SMP0082603); Phosphatidylethanolamine Biosynthesis PE(20:4(5Z,8Z,11Z,14Z)/22:5(7Z,10Z,13Z,16Z,19Z)) (SMP0082604); Phosphatidylethanolamine Biosynthesis PE(20:4(5Z,8Z,11Z,14Z)/22:6(4Z,7Z,10Z,13Z,16Z,19Z)) (SMP0082605); Phosphatidylethanolamine Biosynthesis PE(20:4(5Z,8Z,11Z,14Z)/24:0) (SMP0082606); Phosphatidylethanolamine Biosynthesis PE(20:4(5Z,8Z,11Z,14Z)/24:1(15Z)) (SMP0082607); Phosphatidylethanolamine Biosynthesis PE(20:4(8Z,11Z,14Z,17Z)/20:4(8Z,11Z,14Z,17Z)) (SMP0082608); Phosphatidylethanolamine Biosynthesis PE(20:4(8Z,11Z,14Z,17Z)/20:5(5Z,8Z,11Z,14Z,17Z)) (SMP0082609); Phosphatidylethanolamine Biosynthesis PE(20:4(8Z,11Z,14Z,17Z)/22:0) (SMP0082610); Phosphatidylethanolamine Biosynthesis PE(20:4(8Z,11Z,14Z,17Z)/22:1(13Z)) (SMP0082611); Phosphatidylethanolamine Biosynthesis PE(20:4(8Z,11Z,14Z,17Z)/22:2(13Z,16Z)) (SMP0082612); Phosphatidylethanolamine Biosynthesis PE(20:4(8Z,11Z,14Z,17Z)/22:4(7Z,10Z,13Z,16Z)) (SMP0082613); Phosphatidylethanolamine Biosynthesis PE(20:4(8Z,11Z,14Z,17Z)/22:5(4Z,7Z,10Z,13Z,16Z)) (SMP0082614); Phosphatidylethanolamine Biosynthesis PE(20:4(8Z,11Z,14Z,17Z)/22:5(7Z,10Z,13Z,16Z,19Z)) (SMP0082615); Phosphatidylethanolamine Biosynthesis PE(20:4(8Z,11Z,14Z,17Z)/22:6(4Z,7Z,10Z,13Z,16Z,19Z)) (SMP0082616); Phosphatidylethanolamine Biosynthesis PE(20:4(8Z,11Z,14Z,17Z)/24:0) (SMP0082617); Phosphatidylethanolamine Biosynthesis PE(20:4(8Z,11Z,14Z,17Z)/24:1(15Z)) (SMP0082618); Phosphatidylethanolamine Biosynthesis PE(20:5(5Z,8Z,11Z,14Z,17Z)/20:5(5Z,8Z,11Z,14Z,17Z)) (SMP0082619); Phosphatidylethanolamine Biosynthesis PE(20:5(5Z,8Z,11Z,14Z,17Z)/22:0) (SMP0082620); Phosphatidylethanolamine Biosynthesis PE(20:5(5Z,8Z,11Z,14Z,17Z)/22:1(13Z)) (SMP0082621); Phosphatidylethanolamine Biosynthesis PE(20:5(5Z,8Z,11Z,14Z,17Z)/22:2(13Z,16Z)) (SMP0082622); Phosphatidylethanolamine Biosynthesis PE(20:5(5Z,8Z,11Z,14Z,17Z)/22:4(7Z,10Z,13Z,16Z)) (SMP0082623); Phosphatidylethanolamine Biosynthesis PE(20:5(5Z,8Z,11Z,14Z,17Z)/22:5(4Z,7Z,10Z,13Z,16Z)) (SMP0082624); Phosphatidylethanolamine Biosynthesis PE(20:5(5Z,8Z,11Z,14Z,17Z)/22:5(7Z,10Z,13Z,16Z,19Z)) (SMP0082625); Phosphatidylethanolamine Biosynthesis PE(20:5(5Z,8Z,11Z,14Z,17Z)/22:6(4Z,7Z,10Z,13Z,16Z,19Z)) (SMP0082626); Phosphatidylethanolamine Biosynthesis PE(20:5(5Z,8Z,11Z,14Z,17Z)/24:0) (SMP0082627); Phosphatidylethanolamine Biosynthesis PE(20:5(5Z,8Z,11Z,14Z,17Z)/24:1(15Z)) (SMP0082628); Phosphatidylethanolamine Biosynthesis PE(22:0/22:0) (SMP0082629); Phosphatidylethanolamine Biosynthesis PE(22:0/22:1(13Z)) (SMP0082630); Phosphatidylethanolamine Biosynthesis PE(22:0/22:2(13Z,16Z)) (SMP0082631); Phosphatidylethanolamine Biosynthesis PE(22:0/22:4(7Z,10Z,13Z,16Z)) (SMP0082632); Phosphatidylethanolamine Biosynthesis PE(22:0/22:5(4Z,7Z,10Z,13Z,16Z)) (SMP0082633); Phosphatidylethanolamine Biosynthesis PE(22:0/22:5(7Z,10Z,13Z,16Z,19Z)) (SMP0082634); Phosphatidylethanolamine Biosynthesis PE(22:0/22:6(4Z,7Z,10Z,13Z,16Z,19Z)) (SMP0082635); Phosphatidylethanolamine Biosynthesis PE(22:0/24:0) (SMP0082636); Phosphatidylethanolamine Biosynthesis PE(22:0/24:1(15Z)) (SMP0082637); Phosphatidylethanolamine Biosynthesis PE(22:1(13Z)/22:1(13Z)) (SMP0082638); Phosphatidylethanolamine Biosynthesis PE(22:1(13Z)/22:2(13Z,16Z)) (SMP0082639); Phosphatidylethanolamine Biosynthesis PE(22:1(13Z)/22:4(7Z,10Z,13Z,16Z)) (SMP0082640); Phosphatidylethanolamine Biosynthesis PE(22:1(13Z)/22:5(4Z,7Z,10Z,13Z,16Z)) (SMP0082641)

Protein: Ethanolaminephosphotransferase 1 (gene SELI, UniProt Q17QM4, BMDBP00391) (part 5 of 6)